Possible Homo sapiens genes, matched automatically to the figure's text: BAX, ROS1, BCL2, CYCS, APAF1, AIF1

Caption: Proposed mechanisms of 3EZ, 20Ac-ingenol-induced cell apoptosis in hepatocyte L-O2 cells. 3EZ, 20Ac-ingenol may directly activation of ROS, and then down-regulate Bcl-2/Bax ratio, increase the MPT and decrease the ΔΨm leading to the release of proapoptotic proteins, such as cytochrome c and AIF. Next, a group of cytochrome c was mediated by APAf-1 to apoptosome formation and consequently activating caspase-9 activity, further, activating caspase-3 and inducing cell apoptosis. The other group of AIF located in the mitochondrial inter-membrane space and induced translation from the mitochondria to the cytosol and nucleus, and then cleaved DNA, which finally induced cell cycle arrest and caspase-independent mitochondrial pathway apoptosis.
Paper: An Ingenol Derived from Euphorbia kansui Induces Hepatocyte Cytotoxicity by Triggering G0/G1 Cell Cycle Arrest and Regulating the Mitochondrial Apoptosis Pathway in Vitro. Xiaojing Yan, et al. Molecules. 2016 Jun;21(6):813. PMC6274136, F10
Pathway figure: Proposed mechanisms of 3EZ, 20Ac-ingenol-induced cell apoptosis in hepatocyte L-O2 cells
